Class: protein

Ligands:
labetuzumab (antibody, binding; human)
labetuzumab govitecan (antibody, binding; human)

Target: CD66e (CEACAM5)
Family: CD molecules
Genes: human CEACAM5